Organism: Homo sapiens
Specific function: Transcriptional coactivator of the p300/CBP-mediated transcription complex. Enhances SMAD-mediated transcription by strengthening the functional link between the DNA-binding SMAD transcription factors and the p300/CBP transcription coactivator complex. Stimulates estrogen-dependent transactivation activity mediated by estrogen receptors signaling; stabilizes the interaction of estrogen receptor ESR1 and histone acetyltransferase EP300. Positively regulates TGF-beta signaling through its association with the SMAD/p300/CBP-mediated transcriptional coactivator complex. Induces transcription from estrogen-responsive promoters and protection against cell death. Potentiates EGR2-mediated transcriptional activation activity from the ERBB2 promoter. Acts as an inhibitor of osteoblastic mineralization through a cAMP-dependent parathyroid hormone receptor signaling. May play a role in pigmentation of melanocytes. Associates with chromatin to the estrogen-responsive TGF-alpha promoter region in a estrogen-dependent manner.
Domains: CITED (PF04487)

Associated metabolites
TGF-beta

Gene Ontology
Biological process: brain development; regulation of apoptotic process; placenta development; response to lipopolysaccharide; positive regulation of gene expression; response to cytokine stimulus; response to cAMP; response to interleukin-6; apoptotic process; negative regulation of transcription, DNA-dependent; positive regulation of transcription, DNA-dependent; response to estrogen stimulus; pigmentation; response to insulin stimulus; response to interleukin-1; regulation of transcription from RNA polymerase II promoter; negative regulation of Wnt receptor signaling pathway; positive regulation of transcription from RNA polymerase II promoter; response to interferon-gamma; negative regulation of neuron apoptotic process; melanin biosynthetic process; transforming growth factor beta receptor signaling pathway; labyrinthine layer development; branching involved in ureteric bud morphogenesis; metanephros development; negative regulation of osteoblast differentiation; vasculogenesis; SMAD protein signal transduction; positive regulation of mesenchymal stem cell proliferation; positive regulation of transforming growth factor beta receptor signaling pathway; response to transforming growth factor beta; embryonic axis specification; melanocyte differentiation; negative regulation of mesenchymal to epithelial transition involved in metanephros morphogenesis; nucleocytoplasmic transport; response to interleukin-11; response to interleukin-2; response to interleukin-4; response to interleukin-9; response to parathyroid hormone; spongiotrophoblast layer development; mesenchymal to epithelial transition
Cellular component: cytosol; cytoplasm; nucleus; nucleoplasm
Molecular function: protein homodimerization activity; transcription coactivator activity; chromatin binding; protein C-terminus binding; co-SMAD binding; LBD domain binding

References
PMID 15489334, PMID 18669648, PMID 15772651, PMID 19054851, PMID 11443112, PMID 23186163, PMID 10722728, PMID 9707553, PMID 8901575, PMID 11581164, PMID 16864582, PMID 21172805

Protein: Cbp/p300-interacting transactivator 1 (gene CITED1, UniProt Q99966, HMDBP14522); also called Melanocyte-specific protein 1